D-arabinose degradation IV

Organisms with evidence: Saccharolobus solfataricus
Source: MetaCyc
The source copy stores no step order; order and directions below are inferred from shared metabolites.

Steps:
1. D-arabinopyranose <=> D-arabinofuranose (RXN-14807; spontaneous)
2. D-arabinofuranose + NADP+ => D-arabinono-1,4-lactone + NADPH + H+ (EC 1.1.1.427; RXN-8776)
   enzyme: D-arabinose 1-dehydrogenase [Sulfolobus solfataricus], encoded by araDH (SSO1300); cofactors: Zn2+
3. D-arabinono-1,4-lactone + H2O => D-arabinonate + H+ (EC 3.1.1.30; D-ARABINONOLACTONASE-RXN)
   no enzyme is linked to this step in the database
4. D-arabinonate => H2O + 2-dehydro-3-deoxy-D-arabinonate (EC 4.2.1.5; ARABINONATE-DEHYDRATASE-RXN)
   enzyme: D-arabinonate dehydratase [Sulfolobus solfataricus], encoded by araD (SSO3124); cofactors: Mg2+
5. 2-dehydro-3-deoxy-D-arabinonate + NAD+ => 5-hydroxy-2,4-dioxopentanoate + NADH + H+ (EC 1.1.1.ex; RXN-22813)
   enzyme: D-KDP 4-dehydrogenase, gene not recorded
6. 5-hydroxy-2,4-dioxopentanoate + H2O => pyruvate + glycolate + H+ (EC 3.7.1.26; RXN-22815)
   enzyme: 5-hydroxy-2,4-dioxopentanoate hydrolase, gene not recorded

Genes (2): araDH, araD

Identifier: PWY-8331
Pathway class: D-arabinose Degradation
Expected taxonomic range: Bacteria
Key reactions: D-KDP 4-dehydrogenase
